Ortholog: lysophospholipid acyltransferase
KEGG ortholog K13512
Symbol: LPCAT4, AGPAT7
EC: 2.3.1.23, 2.3.1.-

Reactions catalysed:
  Acyl-CoA + 1-Acyl-sn-glycero-3-phosphocholine <=> CoA + Phosphatidylcholine (R01318)
  Acetyl-CoA + 1-Organyl-2-lyso-sn-glycero-3-phosphocholine <=> CoA + 2-Acetyl-1-alkyl-sn-glycero-3-phosphocholine (R03437)
  Acyl-CoA + 1-(1-Alkenyl)-sn-glycero-3-phosphoethanolamine <=> CoA + O-1-Alk-1-enyl-2-acyl-sn-glycero-3-phosphoethanolamine (R04413)
  Phosphatidylethanolamine + CoA <=> 1-Acyl-sn-glycero-3-phosphoethanolamine + Acyl-CoA (R04480)
  Acyl-CoA + 1-Acyl-sn-glycero-3-phosphoserine <=> CoA + Phosphatidylserine (R09035)
  Acyl-CoA + 1-Acyl-sn-glycero-3-phosphoglycerol <=> CoA + Phosphatidylglycerol (R09036)

Pathways:
  Glycerophospholipid metabolism (map00564)
  Ether lipid metabolism (map00565)
  Metabolic pathways (map01100)

Functional classification:
  KEGG Orthology (KO) > Brite Hierarchies > Protein families: metabolism > Lipid biosynthesis proteins
  Enzymes > 2. Transferases > 2.3  Acyltransferases > 2.3.1  Transferring groups other than aminoacyl groups > 2.3.1.23  1-acylglycerophosphocholine O-acyltransferase
  Lipid biosynthesis proteins > Phospholipid acyltransferase > LPAAT/LPLAT

Genes in model organisms:
  Homo sapiens (human): LPCAT4
  Mus musculus (house mouse): Lpcat4
  Rattus norvegicus (rat): Lpcat4
  Danio rerio (zebrafish): lpcat4

References:
  Cao J et al. Molecular identification of a novel mammalian brain isoform of acyl-CoA:lysophospholipid acyltransferase with prominent ethanolamine lysophospholipid acylating activity, LPEAT2. J Biol Chem 283:19049-57 (2008) doi:10.1074/jbc.M800364200
